Pathway: glycolate biosynthesis
Organism: Cereibacter sphaeroides (strain ATCC 17029 / ATH 2.4.9) (Rhodobacter sphaeroides)

Class: Organic acid metabolism

Sub-pathway: glycolate from 2-phosphoglycolate
Step 1 of 1: Phosphoglycolate phosphatase, gene cbbZ (Rsph17029_2937), UniProt A3PNX3, EC 3.1.3.18
  2-phosphoglycolate + H2O = glycolate + phosphate [RHEA:14369]
  Cofactors: Mg(2+)
  Function: Specifically catalyzes the dephosphorylation of 2-phosphoglycolate. Is involved in the dissimilation of the intracellular 2-phosphoglycolate formed during the DNA repair of 3'-phosphoglycolate ends, a major class of DNA lesions induced by oxidative stress.
  Evidence for the pathway: by sequence model
